Organism: Homo sapiens

Components:
1. WASHC1 (WASH complex subunit 1, UniProt A8K0Z3)
2. WASHC5 (WASH complex subunit 5, UniProt Q12768)
3. WASHC4 (WASH complex subunit 4, UniProt Q2M389)
4. WASHC2A (WASH complex subunit 2A, UniProt Q641Q2)
5. WASHC3 (WASH complex subunit 3, UniProt Q9Y3C0)

Disease: Mental retardation, autosomal recessive 43 (MRT43): A disorder characterized by significantly below average general intellectual functioning associated with impairments in adaptive behavior and manifested during the developmental period. This condition is linked to mutation of WASHC4 protein and destabilization of the WASH complex.
hu.MAP: huMAP3_05454.1
Evidence: biological system reconstruction evidence based on inference from background scientific knowledge used in manual assertion (ECO:0005547)
References: PMID 18159949, PMID 23721880

Complex: WASH complex, variant WASHC1/WASHC2A
Complex Portal accession: CPX-1172
Also called: WASP and Scar homologue complex; WASH regulatory complex; SHRC

Acts as a nucleation-promoting factor to stimulate the Arp2/3 complex to mediate actin polymerisation and create patches of actin filaments on early endosomes that may be involved in the production and/or scission of endosomal tubules. The complex is required for the trafficking of specific proteins as actin filaments also mediate myosin-driven short-range movement of proteins within endosomal compartments. The WASH complex is recruited to endosomes by the retromer complex. WASH genes duplicated to multiple chromosomal ends during evolution, and the WASH repertoire of humans, and therefore the number of complex variants, may vary among individuals.

Properties: The complex is maintained in an inactive conformation through inter- and intramolecular interactions that can be disrupted by specific signal inputs leading to release of the inhibited VCA domain of WASHC1 and subsequent activity towards Arp2/3.

Gene Ontology: early endosome membrane (GO:0031901); WASH complex (GO:0071203); regulation of Arp2/3 complex-mediated actin nucleation (GO:0034315); endosomal transport (GO:0016197)